lead acetate (part 4 of 8)
Rattus norvegicus, Comparative Toxicogenomics Database, MeSH C008261

- [lead acetate results in increased abundance of Lead] which results in decreased expression of PRKAA2 mRNA (PMID 39276841)
- Genistein inhibits the reaction [lead acetate results in increased phosphorylation of PRKCA protein] (PMID 26797587)
- [lead acetate results in increased abundance of Lead] which results in decreased expression of and results in decreased phosphorylation of PRKCA protein (PMID 36925031)
- [lead acetate results in increased abundance of Lead] which results in decreased expression of PRKCA mRNA (PMID 36925031)
- Nimodipine inhibits the reaction [[lead acetate results in increased abundance of Lead] which results in decreased expression of and results in decreased phosphorylation of PRKCA protein] (PMID 36925031)
- Ro 31-8220 promotes the reaction [[lead acetate results in increased abundance of Lead] which results in decreased expression of and results in decreased phosphorylation of PRKCA protein] (PMID 36925031)
- Tetradecanoylphorbol Acetate inhibits the reaction [[lead acetate results in increased abundance of Lead] which results in decreased expression of and results in decreased phosphorylation of PRKCA protein] (PMID 36925031)
- 3-(4-methylphenylsulfonyl)-2-propenenitrile inhibits the reaction [lead acetate results in increased expression of PTGS2 protein] (PMID 22728154)
- Ascorbic Acid inhibits the reaction [lead acetate results in increased expression of PTGS2 protein] (PMID 22728154)
- cyclo(Trp-Asp-Pro-Val-Leu) inhibits the reaction [lead acetate results in increased expression of PTGS2 protein] (PMID 16395254)
- Proanthocyanidins inhibits the reaction [lead acetate results in increased expression of PTGS2 protein] (PMID 25088297)
- pyrazolanthrone inhibits the reaction [lead acetate results in increased expression of PTGS2 protein] (PMID 22728154)
- Quercetin inhibits the reaction [lead acetate results in increased expression of PTGS2 protein] (PMID 22728154)
- SB 203580 inhibits the reaction [lead acetate results in increased expression of PTGS2 protein] (PMID 22728154)
- sinapinic acid inhibits the reaction [lead acetate results in increased expression of PTGS2 mRNA] (PMID 37471654)
- [Ethanol co-treated with lead acetate] results in increased expression of PTH protein (PMID 23376407)
- [sodium arsenite co-treated with Cadmium Chloride co-treated with lead acetate] results in decreased expression of PTHLH protein (PMID 23604592)
- Ascorbic Acid inhibits the reaction [[lead acetate results in increased abundance of Lead] which results in decreased expression of PVALB protein] (PMID 31708536)
- [lead acetate results in increased abundance of Lead] which results in decreased expression of PVALB protein (PMID 31708536)
- 2-(4-morpholinyl)-8-phenyl-4H-1-benzopyran-4-one inhibits the reaction [[lead acetate results in increased abundance of Lead] which results in increased phosphorylation of RB1 protein] (PMID 18353414)
- [lead acetate results in increased abundance of Lead] which results in increased phosphorylation of RB1 protein (PMID 18353414)
- Wortmannin inhibits the reaction [[lead acetate results in increased abundance of Lead] which results in increased phosphorylation of RB1 protein] (PMID 18353414)
- pyrrolidine dithiocarbamic acid inhibits the reaction [lead acetate results in decreased expression of RBBP4 mRNA] (PMID 37866543)
- pyrrolidine dithiocarbamic acid inhibits the reaction [lead acetate results in decreased expression of RBBP4 protein] (PMID 37866543)
- [lead acetate results in increased abundance of Lead] which results in decreased expression of RBFOX3 protein (PMID 33978298)
- Resveratrol inhibits the reaction [[lead acetate results in increased abundance of Lead] which results in decreased expression of RBFOX3 protein] (PMID 33978298)
- Ascorbic Acid inhibits the reaction [lead acetate affects the localization of RELA protein] (PMID 22728154)
- Proanthocyanidins inhibits the reaction [lead acetate affects the localization of RELA protein] (PMID 25088297)
- pyrrolidine dithiocarbamic acid inhibits the reaction [lead acetate results in increased expression of RELA protein] (PMID 37866543)
- Quercetin inhibits the reaction [lead acetate affects the localization of RELA protein] (PMID 22728154)
- sinapinic acid inhibits the reaction [lead acetate results in increased expression of RELA protein] (PMID 38530053)
- [lead acetate results in increased abundance of Lead] which results in increased expression of REST protein (PMID 30742882)
- [lead acetate results in increased abundance of Lead] which results in increased expression of RYR3 protein (PMID 30905827)
- [lead acetate results in increased abundance of Lead] which results in decreased expression of SIRT1 mRNA (PMID 33978298)
- [lead acetate results in increased abundance of Lead] which results in decreased expression of SIRT1 protein (PMID 33978298)
- [lead acetate results in increased abundance of Lead] which results in increased expression of SIRT1 mRNA (PMID 39276841)
- Resveratrol inhibits the reaction [[lead acetate results in increased abundance of Lead] which results in decreased expression of SIRT1 mRNA] (PMID 33978298)
- Resveratrol inhibits the reaction [[lead acetate results in increased abundance of Lead] which results in decreased expression of SIRT1 protein] (PMID 33978298)
- [lead acetate results in increased abundance of Lead] which affects the expression of SLC11A2 protein (PMID 34350654)
- lead acetate promotes the reaction [SLC31A1 protein results in increased uptake of Copper] (PMID 24316150)
- lead acetate results in increased expression of and affects the localization of SLC31A1 protein (PMID 25579025)
- [lead acetate results in increased abundance of Lead] which results in increased expression of SLC39A14 mRNA (PMID 39276841)
- [lead acetate results in increased abundance of Lead] which results in increased expression of SLC3A2 mRNA (PMID 39276841)
- [lead acetate results in increased abundance of Lead] which results in decreased expression of SLC40A1 mRNA (PMID 39276841)
- [lead acetate results in increased abundance of Lead] which results in decreased expression of SLC40A1 protein (PMID 36642386)
- [lead acetate results in increased abundance of Lead] which results in increased expression of SLC40A1 mRNA (PMID 36642386)
- Ascorbic Acid inhibits the reaction [[lead acetate results in increased abundance of Lead] which results in decreased expression of SLC6A1 protein] (PMID 31708536)
- [lead acetate results in increased abundance of Lead] which results in decreased expression of SLC6A1 protein (PMID 31708536)
- Deferoxamine inhibits the reaction [[lead acetate results in increased abundance of Lead] which results in decreased expression of SLC7A11 protein] (PMID 39276841)
- Deferoxamine inhibits the reaction [[lead acetate results in increased abundance of Lead] which results in increased expression of SLC7A11 mRNA] (PMID 39276841)
- ferrostatin-1 inhibits the reaction [[lead acetate results in increased abundance of Lead] which results in decreased expression of SLC7A11 protein] (PMID 39276841)
- ferrostatin-1 inhibits the reaction [[lead acetate results in increased abundance of Lead] which results in increased expression of SLC7A11 mRNA] (PMID 39276841)
- [lead acetate results in increased abundance of Lead] which results in decreased expression of SLC7A11 mRNA (PMID 36642386)
- [lead acetate results in increased abundance of Lead] which results in decreased expression of SLC7A11 protein (PMID 36642386, 39276841)
- [lead acetate results in increased abundance of Lead] which results in increased expression of SLC7A11 mRNA (PMID 39276841)
- [lead acetate results in increased abundance of Lead] which results in decreased expression of SNX6 mRNA (PMID 30738087)
- [lead acetate results in increased abundance of Lead] which results in decreased expression of SNX6 protein (PMID 30738087)
- lead acetate promotes the reaction [sodium arsenite results in decreased activity of SOD1 protein] (PMID 23906897)
- monoisoamyl-2,3-dimercaptosuccinate inhibits the reaction [lead acetate promotes the reaction [sodium arsenite results in decreased activity of SOD1 protein]] (PMID 23906897)
- monoisoamyl-2,3-dimercaptosuccinate inhibits the reaction [lead acetate results in decreased activity of SOD1 protein] (PMID 23906897)
- monoisoamyl-2,3-dimercaptosuccinate inhibits the reaction [sodium arsenite promotes the reaction [lead acetate results in decreased activity of SOD1 protein]] (PMID 23906897)
- sinapinic acid inhibits the reaction [lead acetate results in decreased expression of SOD1 protein] (PMID 38530053)
- sodium arsenite promotes the reaction [lead acetate results in decreased activity of SOD1 protein] (PMID 23906897)
- [Zinc co-treated with Iron co-treated with Calcium] inhibits the reaction [lead acetate results in decreased expression of SOD1 protein] (PMID 22534743)
- 5,7,3',4'-tetramethylluteolin inhibits the reaction [lead acetate results in decreased expression of SOD2 mRNA] (PMID 32208856)
- coenzyme Q10 inhibits the reaction [lead acetate results in decreased expression of SOD2 mRNA] (PMID 32116774)
- Genistein inhibits the reaction [lead acetate results in decreased expression of SOD2 protein] (PMID 26797587)
- lead acetate promotes the reaction [sodium arsenite results in decreased activity of SOD2 protein] (PMID 23906897)
- lead acetate results in decreased expression of and results in decreased activity of SOD2 protein (PMID 26797587)
- monoisoamyl-2,3-dimercaptosuccinate inhibits the reaction [lead acetate promotes the reaction [sodium arsenite results in decreased activity of SOD2 protein]] (PMID 23906897)
- monoisoamyl-2,3-dimercaptosuccinate inhibits the reaction [lead acetate results in decreased activity of SOD2 protein] (PMID 23906897)
- monoisoamyl-2,3-dimercaptosuccinate inhibits the reaction [sodium arsenite promotes the reaction [lead acetate results in decreased activity of SOD2 protein]] (PMID 23906897)
- sodium arsenite promotes the reaction [lead acetate results in decreased activity of SOD2 protein] (PMID 23906897)
- [Zinc co-treated with Iron co-treated with Calcium] inhibits the reaction [lead acetate results in decreased expression of SOD2 protein] (PMID 22534743)
- [lead acetate results in increased abundance of Lead] which results in decreased expression of SQSTM1 mRNA (PMID 36652739)
- [lead acetate results in increased abundance of Lead] which results in decreased expression of SQSTM1 protein (PMID 36652739, 36840722)
- [lead acetate results in increased abundance of Lead] which results in increased expression of SQSTM1 mRNA (PMID 39276841)
- [lead acetate results in increased abundance of Lead] which results in increased expression of STEAP3 mRNA (PMID 39276841)
- [lead acetate results in increased abundance of Lead] which results in increased expression of STMN1 mRNA (PMID 36642386)
- 2,2'-(hydroxynitrosohydrazono)bis-ethanamine inhibits the reaction [lead acetate results in decreased expression of and affects the localization of SYN protein] (PMID 22265330)
- lead acetate results in decreased expression of and affects the localization of SYN protein (PMID 22265330)
- [lead acetate results in increased abundance of Lead] which results in decreased expression of SYNGAP1 protein (PMID 39947421)
- Deferoxamine inhibits the reaction [[lead acetate results in increased abundance of Lead] which results in increased expression of TFRC mRNA] (PMID 39276841)
- Deferoxamine inhibits the reaction [[lead acetate results in increased abundance of Lead] which results in increased expression of TFRC protein] (PMID 39276841)
- ferrostatin-1 inhibits the reaction [[lead acetate results in increased abundance of Lead] which results in increased expression of TFRC mRNA] (PMID 39276841)
- ferrostatin-1 inhibits the reaction [[lead acetate results in increased abundance of Lead] which results in increased expression of TFRC protein] (PMID 39276841)
- [lead acetate results in increased abundance of Lead] which results in increased expression of TFRC mRNA (PMID 36642386, 39276841)
- [lead acetate results in increased abundance of Lead] which results in increased expression of TFRC protein (PMID 36642386, 39276841)
- naringenin inhibits the reaction [lead acetate results in increased expression of TGFB1 protein] (PMID 36807407)
- 3-(4-methylphenylsulfonyl)-2-propenenitrile inhibits the reaction [lead acetate results in increased expression of TNF protein] (PMID 22728154)
- 3-methyladenine inhibits the reaction [lead acetate results in increased expression of TNF protein] (PMID 32879255)
- 5,7,3',4'-tetramethylluteolin inhibits the reaction [lead acetate results in increased expression of TNF mRNA] (PMID 32208856)
- 5,7,3',4'-tetramethylluteolin inhibits the reaction [lead acetate results in increased expression of TNF protein] (PMID 32208856)
- Ascorbic Acid inhibits the reaction [lead acetate results in increased expression of TNF protein] (PMID 22728154)
- Cholecalciferol inhibits the reaction [lead acetate results in increased expression of TNF protein] (PMID 34051273)
- coenzyme Q10 inhibits the reaction [lead acetate results in increased expression of TNF mRNA] (PMID 32116774)
- coenzyme Q10 inhibits the reaction [lead acetate results in increased expression of TNF protein] (PMID 32116774)
- lead acetate promotes the reaction [Lipopolysaccharides results in increased secretion of TNF protein] (PMID 10936489)
- lead acetate promotes the reaction [Zinc Oxide results in increased expression of TNF protein] (PMID 34553816)
- lead acetate results in increased expression of and results in increased secretion of TNF protein (PMID 27492863)
- Minocycline inhibits the reaction [lead acetate results in increased secretion of TNF protein] (PMID 22952811)
- naringenin inhibits the reaction [lead acetate results in increased expression of TNF protein] (PMID 36807407)
- Plant Oils inhibits the reaction [lead acetate results in increased expression of TNF protein] (PMID 30251767)
- Proanthocyanidins inhibits the reaction [lead acetate results in increased expression of TNF protein] (PMID 25088297)
- pyrazolanthrone inhibits the reaction [lead acetate results in increased expression of TNF protein] (PMID 22728154)
- Quercetin inhibits the reaction [lead acetate results in increased expression of TNF protein] (PMID 22728154)
- SB 203580 inhibits the reaction [lead acetate results in increased expression of TNF protein] (PMID 22728154)
- sinapinic acid inhibits the reaction [lead acetate results in increased expression of TNF mRNA] (PMID 37471654, 38530053)
- sinapinic acid inhibits the reaction [lead acetate results in increased expression of TNF protein] (PMID 38530053)
- sodium bisulfide inhibits the reaction [lead acetate results in increased expression of TNF protein] (PMID 30980911)
- sodium boranocarbonate inhibits the reaction [lead acetate results in increased expression of TNF protein] (PMID 30980911)
- Zinc Oxide promotes the reaction [lead acetate results in increased expression of TNF protein] (PMID 34553816)
- Ethanol promotes the reaction [lead acetate results in decreased expression of TNFRSF11B protein] (PMID 23376407)
- Ethanol promotes the reaction [lead acetate results in increased expression of TNFSF11 protein] (PMID 23376407)
- [lead acetate results in increased abundance of Lead] which results in increased expression of TP53 mRNA (PMID 39276841)
- [lead acetate results in increased abundance of Lead] which affects the expression of TRPV5 protein (PMID 34350654)
- [lead acetate results in increased abundance of Lead] which results in increased expression of TSG101 protein (PMID 36840722)
- lead acetate promotes the reaction [Zinc Oxide results in decreased secretion of TSHB protein] (PMID 34553816)
- Thyroxine inhibits the reaction [lead acetate results in decreased expression of TSHB protein] (PMID 21871911)
- Zinc Oxide promotes the reaction [lead acetate results in decreased secretion of TSHB protein] (PMID 34553816)
- 2,2'-(hydroxynitrosohydrazono)bis-ethanamine inhibits the reaction [lead acetate affects the localization of VAMP2 protein] (PMID 22265330)
- [lead acetate results in increased abundance of Lead] which results in decreased expression of VAMP2 mRNA (PMID 35367965)
- [lead acetate results in increased abundance of Lead] which results in decreased expression of VAMP2 protein (PMID 35367965)
- [sodium arsenite co-treated with Cadmium Chloride co-treated with lead acetate] results in increased expression of VIM protein (PMID 39722890)
- asarone inhibits the reaction [[lead acetate results in increased abundance of Lead] which results in decreased expression of WNT7A mRNA] (PMID 27936013)
- asarone inhibits the reaction [[lead acetate results in increased abundance of Lead] which results in decreased expression of WNT7A protein] (PMID 27936013)
- [lead acetate results in increased abundance of Lead] which results in decreased expression of WNT7A mRNA (PMID 27936013)
- [lead acetate results in increased abundance of Lead] which results in decreased expression of WNT7A protein (PMID 27936013)
- [lead acetate results in increased abundance of Lead] which results in decreased expression of XBP1 mRNA (PMID 36642386)
- [lead acetate results in increased abundance of Lead] which results in decreased expression of XIAP mRNA (PMID 32344020)
- [lead acetate results in increased abundance of Lead] which results in decreased expression of XIAP protein (PMID 32344020)
- [lead acetate results in increased abundance of Lead] which results in increased expression of ZEB1 mRNA (PMID 39276841)
- [sodium arsenite co-treated with Cadmium Chloride co-treated with lead acetate] results in increased expression of ZEB1 protein (PMID 39722890)

Effects on cell and tissue processes:
- lead acetate promotes the reaction [sodium arsenite results in decreased 3beta-hydroxysteroid dehydrogenase activity], in Testis (PMID 30510688)
- lead acetate results in decreased 3beta-hydroxysteroid dehydrogenase activity, in Testis (PMID 30510688)
- sodium arsenite promotes the reaction [lead acetate results in decreased 3beta-hydroxysteroid dehydrogenase activity], in Testis (PMID 30510688)
- lead acetate results in decreased 6-phosphofructokinase activity, in Brain (PMID 30980912)
- [lead acetate results in increased abundance of Lead] which results in increased acid phosphatase activity, in Brain (PMID 35307918)
- lead acetate results in decreased activation of protein kinase B activity, in Hippocampus, Astrocytes, Cells, Cultured (PMID 32879255)
- [lead acetate results in increased abundance of Lead] which results in increased alkaline phosphatase activity, in Brain (PMID 35307918)
- 5,7,3',4'-tetramethylluteolin inhibits the reaction [lead acetate results in increased apoptotic chromosome condensation], in Cerebral Cortex, Neurons (PMID 32208856)
- Ascorbic Acid inhibits the reaction [[lead acetate results in increased abundance of Lead] which results in increased apoptotic chromosome condensation], in Cerebellum, Purkinje Cells (PMID 31708536)
- [lead acetate results in increased abundance of Lead] which results in decreased apoptotic chromosome condensation, in Hippocampus, Neurons (PMID 30905827)
- [lead acetate results in increased abundance of Lead] which results in increased apoptotic chromosome condensation, in Cerebellum, Purkinje Cells (PMID 31708536)
- lead acetate results in increased apoptotic chromosome condensation, in Kidney Tubules, Epithelial Cells (PMID 32116774)
- lead acetate results in increased apoptotic chromosome condensation, in Cerebral Cortex, Neurons (PMID 32208856)
- 2-chloro-5-nitrobenzanilide inhibits the reaction [[Cadmium Chloride co-treated with lead acetate] results in increased apoptotic process], in Brain, Astrocytes, Cells, Cultured (PMID 28283887)
- 2-chloro-5-nitrobenzanilide inhibits the reaction [lead acetate results in increased apoptotic process], in Brain, Astrocytes, Cells, Cultured (PMID 28283887)
- 2-chloro-5-nitrobenzanilide inhibits the reaction [[sodium arsenate co-treated with lead acetate co-treated with Cadmium Chloride] results in increased apoptotic process], in Brain, Astrocytes, Cells, Cultured (PMID 28283887)
- 2-chloro-5-nitrobenzanilide inhibits the reaction [[sodium arsenite co-treated with lead acetate] results in increased apoptotic process], in Brain, Astrocytes, Cells, Cultured (PMID 28283887)
- Acetylcysteine inhibits the reaction [lead acetate results in increased apoptotic process], in Hippocampus (PMID 26797587)
- [Cadmium Chloride co-treated with lead acetate] results in increased apoptotic process, in Kidney Tubules, Epithelial Cells (PMID 25031709)
- [Cadmium Chloride co-treated with lead acetate] results in increased apoptotic process, in Liver, Hepatocytes (PMID 25031709)
- Carbenoxolone promotes the reaction [[lead acetate results in increased abundance of Lead] which results in increased apoptotic process], in Myocytes, Cardiac, Cell Line (PMID 33242459)
- Genistein inhibits the reaction [lead acetate results in increased apoptotic process], in Hippocampus (PMID 26797587)
- lead acetate affects apoptotic process, in Liver (PMID 24293362)
- [lead acetate co-treated with Cadmium Chloride] results in increased apoptotic process, in Brain, Astrocytes, Cells, Cultured (PMID 28283887)
- [lead acetate co-treated with sodium arsenite] results in increased apoptotic process, in Brain, Astrocytes, Cells, Cultured (PMID 28283887)
- [lead acetate results in increased abundance of Lead] which results in increased apoptotic process, in Hippocampus, Neurons (PMID 30905827)
- [lead acetate results in increased abundance of Lead] which results in increased apoptotic process, in Myocytes, Cardiac, Cell Line (PMID 33242459)
- lead acetate results in increased apoptotic process, in PC12 Cells (PMID 24960054)
- lead acetate results in increased apoptotic process, in Hematopoietic Stem Cells (PMID 25800560)
- lead acetate results in increased apoptotic process, in Hippocampus (PMID 26797587)
- lead acetate results in increased apoptotic process, in Brain, Astrocytes, Cells, Cultured (PMID 28283887)
- lead acetate results in increased apoptotic process, in Brain, Astrocytes (PMID 28283887)
- PPARG protein affects the reaction [[sodium arsenate co-treated with lead acetate co-treated with Cadmium Chloride] results in increased apoptotic process], in Brain, Astrocytes, Cells, Cultured (PMID 28283887)
- [sodium arsenate co-treated with lead acetate co-treated with Cadmium Chloride] results in increased apoptotic process, in Brain, Astrocytes, Cells, Cultured (PMID 28283887)
- [sodium arsenate co-treated with lead acetate co-treated with Cadmium Chloride] results in increased apoptotic process, in Brain, Astrocytes (PMID 28283887)
- [sodium arsenite co-treated with Cadmium Chloride co-treated with lead acetate] results in increased astrocyte activation, in Astrocytes, Cell Line, Tumor (PMID 26396915)
- Ascorbic Acid inhibits the reaction [[[lead acetate results in increased abundance of Lead] which affects ATP biosynthetic process] which results in decreased abundance of Adenosine Triphosphate], in Cerebellum, Synaptosomes (PMID 32407874)
- [lead acetate results in increased abundance of Lead] which affects ATP biosynthetic process, in Cerebellum, Synaptosomes (PMID 32407874)
- [[lead acetate results in increased abundance of Lead] which affects ATP biosynthetic process] which results in decreased abundance of Adenosine Triphosphate, in Cerebellum, Synaptosomes (PMID 32407874)
- [lead acetate results in increased abundance of Lead] which results in decreased ATP-dependent activity, in Brain (PMID 35307918)
- [lead acetate affects ATP metabolic process] which results in decreased abundance of Adenosine Triphosphate, in Hippocampus (PMID 29797346)
- [lead acetate affects ATP metabolic process] which results in decreased abundance of Adenosine Triphosphate, in Frontal Lobe (PMID 29797346)
- [[lead acetate results in increased abundance of Lead] which affects autophagosome organization] which results in increased autophagosome, in Kidney (PMID 36840722)
- [lead acetate results in increased abundance of Lead] which affects autophagosome organization, in Kidney (PMID 36840722)
- [Cadmium Chloride co-treated with lead acetate] results in increased autophagy of mitochondrion, in Kidney Tubules, Epithelial Cells (PMID 25031709)
- [Cadmium Chloride co-treated with lead acetate] results in increased autophagy of mitochondrion, in Liver, Hepatocytes (PMID 25031709)
- [sodium arsenite co-treated with lead acetate co-treated with Cadmium Chloride] results in decreased axon development, in Corpus Callosum (PMID 23680456)
- [sodium arsenite co-treated with lead acetate co-treated with Cadmium Chloride] results in decreased axon development, in Optic Nerve (PMID 23680456)
- CAT protein promotes the reaction [lead acetate results in increased behavioral response to ethanol] (PMID 30385389)
- lead acetate results in increased behavioral response to ethanol (PMID 30385389)
- lead acetate results in increased bilirubin transport, in Plasma (PMID 30251767)
- [lead acetate results in increased bilirubin transport] which results in increased abundance of Bilirubin, in Plasma (PMID 30251767)
- Plant Oils inhibits the reaction [lead acetate results in increased bilirubin transport], in Plasma (PMID 30251767)
- Plant Oils inhibits the reaction [[lead acetate results in increased bilirubin transport] which results in increased abundance of Bilirubin], in Plasma (PMID 30251767)
- lead acetate results in decreased bone maturation, in Femur (PMID 24959776)
- [lead acetate results in increased abundance of Lead] which affects calcium ion homeostasis, in Hippocampus, Neurons (PMID 30905827)
- [lead acetate results in increased negative regulation of hydrolase activity] which results in decreased carboxylic ester hydrolase activity, in Liver (PMID 28817314)
- ferrostatin-1 inhibits the reaction [[[lead acetate results in increased abundance of Lead] which results in decreased cell-cell junction organization] which results in increased transport across blood-cerebrospinal fluid barrier], in Choroid Plexus, Epithelial Cells, Cell Line, Transformed (PMID 36642386)
- [lead acetate results in increased abundance of Lead] which results in decreased cell-cell junction organization, in Choroid Plexus, Epithelial Cells, Cell Line, Transformed (PMID 36642386)
- [[lead acetate results in increased abundance of Lead] which results in decreased cell-cell junction organization] which results in increased transport across blood-cerebrospinal fluid barrier, in Choroid Plexus, Epithelial Cells, Cell Line, Transformed (PMID 36642386)
- Ascorbic Acid inhibits the reaction [[lead acetate results in increased abundance of Lead] which results in increased cell death], in Cerebellum, Purkinje Cells (PMID 31708536)
- Ascorbic Acid inhibits the reaction [[[lead acetate results in increased abundance of Lead] which results in increased cell death] which results in decreased expression of CALB2 protein], in Cerebellum, Purkinje Cells (PMID 31708536)
- Ascorbic Acid inhibits the reaction [[[lead acetate results in increased abundance of Lead] which results in increased cell death] which results in decreased expression of PVALB protein], in Cerebellum, Purkinje Cells (PMID 31708536)
- Ascorbic Acid inhibits the reaction [[[lead acetate results in increased abundance of Lead] which results in increased cell death] which results in decreased expression of SLC6A1 protein], in Cerebellum, Purkinje Cells (PMID 31708536)
- Genistein inhibits the reaction [lead acetate results in increased cell death], in PC12 Cells (PMID 26797587)
